A compound

## Properties
Formula: C35H47NO10
Exact mass: 641.3200
Mol weight: 641.75

## Classification
Phytochemical compounds > Terpenoids > Diterpenoids (C20) > Taxanes
Natural toxins > Phytotoxins > Terpenoids > Diterpenoids

The compound described above: Taxine A
KEGG compound C10619

## Cross-references
CAS: 1361-49-5
PubChem: 12802
ChEBI: 9417
KNApSAcK: C00002364
NIKKAJI: J704.299J
